PHOSPHO-BARA-ASP (cpd29491) in ModelSEED biochemistry

Formed in:
- MONOMER0-4210 <=> PHOSPHO-BARA-ASP (rxn28780)
Consumed in:
- PHOSPHO-BARA-ASP <=> PHOSPHO-BARA-HIS (rxn28779)